Biotransformation rule bt0351: vic-Dihydroxybenzenoid -> 2-Oxopent-4-enoate derivative + Carboxylate (EAWAG-BBD)

1-Amino-2-hydroxybenzenoid -> 2-Amino-2,4-dienoate derivate + Carboxylate
Aerobic Likelihood: Likely
EAWAG-BBD Reaction(s):
- 4-iso-Propylcatechol (CC(C)c1ccc(O)c(O)c1) => Pyruvate (CC(=O)C([O-])=O) + 3-Methyl-2-butanone (CC(C)C(C)=O); catalysed by no enzyme named; rule bt0352: 2-Oxopent-4-enoate derivative to Pyruvate derivative + Acetaldehyde or Ketone; reference: Toyama T, Momotani N, Ogata Y, Miyamori Y, Inoue D, Sei K, Mori K, Kikuchi S, Ike M. Appl Environ Microbiol (2010) 76(20): 6733-40.
Comments:
This rule handles extradiol (meta) ring cleavage for vic-dihydroxybenzenoids and 1-amino-2-hydroxybenzenoids, including, but not limited to, 2,3-dihydroxybiphenyl derivatives, many PCB congeners (Pieper, 2005), 3- and 4-substituted chlorocatechols, 2-aminophenol, 2,3-dihydroxy DDT and its derivatives, 3- and 4-substituted alkyl catechols, diphenylether derivatives, and aromatized intermediates of steroid degradation (e.g., testosterone). It includes extradiol ring cleavage of vic-dihydroxybenzenoids (bt0008) and distal ring cleavage of 1-amino-2-hydroxybenzenoids (bt0041) to form 2-hydroxymuconate semialdehyde and 2-aminomuconate semialdehyde derivatives, respectively. 2-Aminomuconate semialdehyde derivatives undergoes hydrolytic deamination (bt0032) to form the 2-hydroxymuconate semialdehyde product. 3-Carboxyl catechols, such as 2,3-dihydroxy-p-cumate, undergo decarboxylation of the 3-carboxy group following meta cleavage. Hydrolysis of the C5-C6 bond (bt0040), or oxidation of the aldehyde to a carboxylate (bt0003), followed by decarboxylation (bt0051), produces a 2-amino-2,4-dienoate derivative or an enol product, which quickly tautomerizes to a 2-oxopent-4-enoate derivative. 2,3-Dihydroxybiphenyl derivatives are only cleaved at the side closest to the second phenyl ring. Rings are not cleaved next to the halogenated carbon in 3-halocatechol substrates. If the catechol substrate is not symmetric and its cleavage site preference is unknown, the compound is cleaved on both sides of the vic-dihydroxyl group.
Enzymes whose known reactions match this rule in silico (enviLink):  (EC 3.7.1.-); 2-hydroxy-6-ketonona-2,4-dienedoic acid hydrolase (EC 3.7.1.14); 4,9-DSHA hydrolase (EC 3.7.1.17); 2-hydroxy-6-oxo-6-phenylhexa-2,4-dienoate hydrolase (EC 3.7.1.8); 2-hydroxymuconate semialdehyde hydrolase (EC 3.7.1.9); 4-oxalocrotonate decarboxylase (EC 4.1.1.77).